Kinetic measurements of one enzymatic reaction
Cavia porcellus: carbonyl reductase (NADPH) (EC 1.1.1.184). Source: Purification and characterization of a novel pyrazole-sensitive carbonyl reductase in guinea pig lung (PMID 6753749).
  - forward direction; tissue lung; rate law Michaelis-Menten; pH 6, 25 °C; Km(Methyl-1,4-benzoquinone) 5.7e-05 M, Vmax 0.0007124 katal g^-1, concentration(NADH) 8e-05 M
Enterococcus faecalis: NADH peroxidase (EC 1.11.1.1), npr (P37062). Source: Quinone reductase reaction catalyzed by Streptococcus faecalis NADH peroxidase (PMID 7756294).
  - forward direction; rate law Michaelis-Menten; pH 7.5, 25 °C; Km(Methyl-1,4-benzoquinone) 4.2e-06 ± 1.9e-06 M, kcat 2 ± 0.2 s^-1, kcat/Km(Methyl-1,4-benzoquinone) 4.9e+05 ± 2e+04 M^-1 s^-1

Reaction: NADH + Methyl-1,4-benzoquinone <-> NAD+ + Methylhydroquinone (SABIO-RK)